Cytochrome c assembly in Bacillus cereus (strain ATCC 14579 / DSM 31 / CCUG 7414 / JCM 2152 / NBRC 15305 / NCIMB 9373 / NCTC 2599 / NRRL B-3711)

Class: Protein modification

Member: Thiol-disulfide oxidoreductase ResA, gene resA (BC_1473), UniProt Q81FU5
  Location: Cell membrane; Single-pass type II membrane protein
  Function: Thiol-disulfide oxidoreductase which is required in disulfide reduction during c-type cytochrome synthesis. May accept reducing equivalents from CcdA, leading to breakage of disulfide bonds in apocytochrome c; following this reduction heme can be covalently attached.
  Evidence for the pathway: by sequence model
